1-(8-bromobenzo(1,2-b;4,5-b')difuran-4-yl)-2-aminopropane
Homo sapiens, Comparative Toxicogenomics Database, MeSH C540688

1-(8-bromobenzo(1,2-b;4,5-b')difuran-4-yl)-2-aminopropane results in decreased activity of protein:
- MAOA, MAOB (PMID 30036687)

Interactions in context:
- 1-(8-bromobenzo(1,2-b;4,5-b')difuran-4-yl)-2-aminopropane inhibits the reaction [4-iodo-2,5-dimethoxyphenylisopropylamine binds to HTR2A protein] (PMID 9857084)
- 1-(8-bromobenzo(1,2-b;4,5-b')difuran-4-yl)-2-aminopropane inhibits the reaction [Serotonin binds to HTR2B protein] (PMID 9857084)
- 1-(8-bromobenzo(1,2-b;4,5-b')difuran-4-yl)-2-aminopropane inhibits the reaction [4-iodo-2,5-dimethoxyphenylisopropylamine binds to HTR2C protein] (PMID 9857084)
- 1-(8-bromobenzo(1,2-b;4,5-b')difuran-4-yl)-2-aminopropane inhibits the reaction [MAOA protein results in increased degradation of Serotonin] (PMID 30036687)
- 1-(8-bromobenzo(1,2-b;4,5-b')difuran-4-yl)-2-aminopropane inhibits the reaction [MAOB protein results in increased degradation of Dopamine] (PMID 30036687)
